MICALL1 (Homo sapiens): relations recorded in Comparative Toxicogenomics Database
Pathway Commons computed the links between genes from records about chemicals. Many just mean that two genes share a chemical or a treatment in the cited papers.

MICALL1 has its expression controlled by NOG [PMID 27188386].
MICALL1 has its state changed by AQP7 [PMID 11972053, 32406909]; AQP9 [PMID 11972053, 19341753, 32406909]; AS3MT [PMID 28537708, 32406909]; CTSL [PMID 23968587, 32406909]; GSTO1 [PMID 16930657, 32406909]; OGA; PNP [PMID 12928150, 19248796, 32406909]; SLCO1B1 [PMID 16479312, 32406909].
MICALL1 is affected by 17beta-estradiol [PMID 20106945]; 2,2',4,4'-Tetrabromodiphenyl ether [PMID 31675489]; 2,4,6-tribromophenol [PMID 31675489]; 2,4-dibromophenyl 2,4,6-tribromophenyl ether [PMID 31675489]; CGP 52608 [PMID 28238834]; FR900359 [PMID 37730182]; Resveratrol [PMID 23557933]; aflatoxin B1 [PMID 19770486, 20106945, 21632981, 22100608]; arsenite(3-) [PMID 32406909]; benzo[a]pyrene [PMID 20106945, 21632981, 32234424]; bisphenol A [PMID 31601247, 31675489]; caffeine [PMID 35688186]; cisplatin [PMID 27392435]; cobalt dichloride [PMID 19320972]; coumarin [PMID 35688186]; coumestrol [PMID 19167446]; cyclosporin A [PMID 20106945, 25562108, 27989131]; decabromodiphenyl ether [PMID 31675489]; deoxynivalenol [PMID 33890134]; dicrotophos [PMID 28302478]; dorsomorphin [PMID 27188386]; doxorubicin [PMID 29803840]; enzyme inhibitor [PMID 23301498]; ethyl methanesulfonate [PMID 23649840]; formaldehyde [PMID 23649840].
MICALL1 is affected by fulvestrant [PMID 31601247]; ivermectin [PMID 32959892]; methyl methanesulfonate [PMID 23649840]; methylmercury chloride [PMID 23179753, 26272509, 27188386]; panobinostat [PMID 26272509, 27188386]; paracetamol [PMID 22230336, 33387578]; perfluorononanoic acid [PMID 32588087]; phenobarbital [PMID 19159669]; phenylmercury acetate [PMID 26272509, 27188386]; quercetin [PMID 21632981]; sunitinib [PMID 31533062]; temozolomide [PMID 31758290]; trichostatin A [PMID 24935251, 26272509, 27188386]; valproic acid [PMID 21427059, 23179753, 24383497, 25979313, 26272509, 27188386 and 1 more].
MICALL1 is in a complex with G3BP1; RORA.